L-isoleucine biosynthesis in Xanthomonas campestris pv. campestris (strain 8004)

Class: Amino-acid biosynthesis

Sub-pathway: L-isoleucine from 2-oxobutanoate
Step 2 of 4: Ketol-acid reductoisomerase (NADP(+)), gene ilvC (XC_0841), UniProt Q4UYF7, EC 1.1.1.86
  (2R)-2,3-dihydroxy-3-methylbutanoate + NADP(+) = (2S)-2-acetolactate + NADPH + H(+) [RHEA:22068]
  (2R,3R)-2,3-dihydroxy-3-methylpentanoate + NADP(+) = (S)-2-ethyl-2-hydroxy-3-oxobutanoate + NADPH + H(+) [RHEA:13493]
  Cofactors: Mg(2+)
  Evidence for the pathway: by sequence model
Step 3 of 4: Dihydroxy-acid dehydratase, gene ilvD (XC_0356), UniProt Q4UZT2, EC 4.2.1.9
  (2R)-2,3-dihydroxy-3-methylbutanoate => 3-methyl-2-oxobutanoate + H2O [RHEA:24809]
  (2R,3R)-2,3-dihydroxy-3-methylpentanoate => (S)-3-methyl-2-oxopentanoate + H2O [RHEA:27694]
  Cofactors: [2Fe-2S] cluster, Mg(2+)
  Evidence for the pathway: by sequence model
